TNFRSF1B (tumor necrosis factor receptor superfamily, member 1B)
Signalling relations curated in SPIKE. Organism: Homo sapiens.

- Member of: TNFR2 (complex)
- Upstream: TNF activates (+) TNFRSF1B by physical interaction [Eissner 2004, PMID 15450251]
- Downstream: TNFRSF1B activates (+) TRAF2 by physical interaction [Bradley 2008, PMID 18161752]
- Interacts with: DDOST (Y2H) [PMID 14743216, 17145710]; SLC1A5 (Y2H) [PMID 14743216, 17145710]; SLC25A3 (Y2H) [PMID 14743216, 17145710]; MYLK2 (Y2H) [PMID 14743216, 17145710]; PRKDC (Y2H) [PMID 14743216, 17145710]; TRIP13 (IP) [PMID 14743216]; DBT (Y2H) [PMID 14743216, 17145710]; HNRNPU (Y2H) [PMID 14743216, 17145710]; SLC1A3 (Y2H) [PMID 14743216, 17145710]; SSR4 (Y2H) [PMID 14743216, 17145710]; IRS4 (Y2H) [PMID 14743216, 17145710]; DDB1 (Y2H) [PMID 14743216, 17145710]; C1QBP (Y2H) [PMID 14743216, 17145710]; HSPA1A (Y2H) [PMID 14743216, 17145710]; RPS16 (Y2H) [PMID 14743216, 17145710]; ATP2A2 (Y2H) [PMID 14743216, 17145710]; EEF1A2 (Y2H) [PMID 14743216, 17145710]; FANCI [PMID 14743216]; SEC61A1 (Y2H) [PMID 14743216, 17145710]; RPL38 (Y2H) [PMID 14743216, 17145710]; RPS27 (Y2H) [PMID 14743216, 17145710]; FLNA (Y2H) [PMID 14743216, 17145710]; ATAD3A (IP) [PMID 14743216]; RPS18 (Y2H) [PMID 14743216, 17145710]; SLC25A4 (Y2H) [PMID 14743216, 17145710]
- Interacts with: CAD (Y2H) [PMID 14743216, 17145710]; SERPINB3 (Y2H) [PMID 14743216, 17145710]; ATP1A1 (Y2H) [PMID 14743216, 17145710]; HSPA9 (Y2H) [PMID 14743216, 17145710]; MAD2L1 (Y2H) [PMID 14743216, 17145710]; PLSCR4 [PMID 14743216]; BAG2 (Y2H) [PMID 14743216, 17145710]; TNFRSF1B [PMID 14743216]; TNFRSF1B [PMID 14743216]; TRAF2 (IP) [PMID 7544915, 8069916, 14743216, 16713569]; TRAF1 (IP) [PMID 8069916, 16713569]; TTK [PMID 14743216]; TUBA3C (Y2H) [PMID 14743216, 17145710]; TUFM (Y2H) [PMID 14743216, 17145710]; RPS27A [PMID 14743216]; HACD3 (Y2H) [PMID 14743216, 17145710]; IPO7 (Y2H) [PMID 14743216, 17145710]; HSPA1L (Y2H) [PMID 14743216, 17145710]; ATP5PF [PMID 14743216]; CSE1L (Y2H) [PMID 14743216, 17145710]; FANCD2 (Y2H) [PMID 14743216, 17145710]; HNRNPC (Y2H) [PMID 14743216, 17145710]; GAPDH (Y2H) [PMID 14743216, 17145710]; HSPA6 (Y2H) [PMID 14743216, 17145710]; MON2 (Y2H) [PMID 14743216, 17145710]
- Interacts with: SLC25A11 (Y2H) [PMID 14743216, 17145710]; PCYT1A [PMID 14743216]; KPNB1 (Y2H) [PMID 14743216, 17145710]; ACTG1 [PMID 14743216]; RPS3 (Y2H) [PMID 14743216, 17145710]; IPO8 (Y2H) [PMID 14743216, 17145710]; DNAJA3 (Y2H) [PMID 14743216, 17145710]; SERPINB4 [PMID 14743216]; CALM3 (IP) [PMID 14743216]; MAP3K5 [PMID 12517920]; ATP5F1A (Y2H) [PMID 14743216, 17145710]; KCTD12 (Y2H) [PMID 14743216, 17145710]; XPOT (Y2H) [PMID 14743216, 17145710]; COPB1 (Y2H) [PMID 14743216, 17145710]; TCP1 (Y2H) [PMID 14743216, 17145710]; TIMM50 [PMID 14743216]; VIM (Y2H) [PMID 14743216, 17145710]; XPO1 (Y2H) [PMID 14743216, 17145710]; HSPA5 (Y2H) [PMID 14743216, 17145710]; SNAP91 [PMID 14743216]; TUBB [PMID 14743216]; UBC (IP) [PMID 14743216]; TNF (Y2H) [PMID 14743216, 17145710]; GBF1 (Y2H) [PMID 14743216, 17145710]; RPS14 (Y2H) [PMID 14743216, 17145710]
- Interacts with: ZNG1B (Y2H) [PMID 14743216, 17145710]; HAX1 (Y2H) [PMID 14743216, 17145710]; RPL23 (Y2H) [PMID 14743216, 17145710]; CLTC (Y2H) [PMID 14743216, 17145710]; PHGDH (Y2H) [PMID 14743216, 17145710]; EPPK1 (Y2H) [PMID 14743216, 17145710]; AIFM1 (Y2H) [PMID 14743216, 17145710]; RPS27L (IP) [PMID 14743216]; RCN2 (Y2H) [PMID 14743216, 17145710]; CDIPT (Y2H) [PMID 14743216, 17145710]; PFKP (Y2H) [PMID 14743216, 17145710]; MXI1 [PMID 14743216]; XPNPEP3 (IP) [PMID 14743216]; HSP90B1 (Y2H) [PMID 14743216, 17145710]; HSPA8 (Y2H) [PMID 14743216, 17145710]; XPO5 [PMID 14743216]; ACTB (Y2H) [PMID 17145710]; GCN1 (Y2H) [PMID 14743216, 17145710]; SLC25A5 (Y2H) [PMID 14743216, 17145710]; MYO6 (Y2H) [PMID 14743216, 17145710]; SLC25A6 (Y2H) [PMID 14743216, 17145710]; TUBB2B (Y2H) [PMID 14743216, 17145710]; HEATR6 [PMID 14743216]; STAT1 [PMID 10848577]; EMC2 (Y2H) [PMID 14743216, 17145710]
- Interacts with: BCAR1 [PMID 14743216]; TUBB4A (IP) [PMID 14743216]; MYH9 (Y2H) [PMID 14743216, 17145710]; ATP2A1 (Y2H) [PMID 14743216, 17145710]; MYH10 (Y2H) [PMID 14743216, 17145710]; DNAJA1 (Y2H) [PMID 14743216, 17145710]; SLC25A1 (Y2H) [PMID 14743216, 17145710]; MAP3K1 [PMID 12517920]; SENP6 [PMID 14743216]